A compound

Properties
Formula: C12H13N5O4
Exact mass: 291.0968
Mol weight: 291.26

Pathways
Biosynthesis of various antibiotics (map00998)

The compound described above: Toyocamycin
KEGG compound C23253
Also called: 7-Cyano-7-deazaadenosine

Cross-references
CAS: 606-58-6
PubChem: 533483041
